Reaction: 2 H2O2 (MNXM732620) + Oxidized-Polyvinyl-Alcohol (MNXM735580) = POLYVINYL-ALCOHOL (MNXM734302) + 2 O2 (MNXM735438)
Mass and charge balanced.
Compounds:
- H2O2 (MNXM732620; chebi:16240), H2O2, charge 0, SMILES [H]OO[H]
- Oxidized-Polyvinyl-Alcohol (MNXM735580; seedM:cpd27747), C5H6O2*2, charge 0, SMILES [*]CC(=O)C=C(O)C[*]
- POLYVINYL-ALCOHOL (MNXM734302; seedM:cpd27805), C5H10O2*2, charge 0, SMILES [*]CC(O)CC(O)C[*]
- O2 (MNXM735438; chebi:15379), O2, charge 0, SMILES O=O

The same reaction in each source database:
- ModelSEED: 2 O2 + POLYVINYL-ALCOHOL = 2 H2O2 + Oxidized-Polyvinyl-Alcohol

Names: polyvinyl-alcohol oxidase
EC numbers: 1.1.3.30 (polyvinyl-alcohol oxidase)
Source identifiers: ModelSEED rxn45967
MetaNetX MNXR186610
